7(1)-hydroxychlorophyll-a:NAD+ oxidoreductase
KEGG reaction R09069

Equation
7(1)-Hydroxychlorophyll a + NAD+ <=> Chlorophyll b + NADH + H+

Compounds
NAD+ (C00003, C21H28N7O14P2)
NADH (C00004, C21H29N7O14P2)
H+ (C00080, H)
Chlorophyll b (C05307, C55H70MgN4O6)
7(1)-Hydroxychlorophyll a (C18151, C55H72MgN4O6)

Substrate-product pairs
NAD+ / NADH (RC00001)
Chlorophyll b / 7(1)-Hydroxychlorophyll a (RC00116)

Pathways
Porphyrin metabolism (map00860)
Metabolic pathways (map01100)
Biosynthesis of secondary metabolites (map01110)

Enzymes
chlorophyll(ide) b reductase (EC 1.1.1.294)

Orthologs
chlorophyll(ide) b reductase (NOL, NYC1, K13606): Arabidopsis NYC1, NOL

Cross-references
RHEA: 43491
